Pentose pathway, non-oxidative branch
Organism: Saccharomyces cerevisiae. WikiPathways WP379.
Classified as: classic metabolic pathway; pentose phosphate pathway - non-oxidative phase

The reactions of the non-oxidative branch of the pentose phosphate pathway are reversible and are important for generating ribose-5-phosphate, which is required for the biosynthesis of several biomolecules, including RNA and DNA.
The flow of glucose 6-phosphate through glycolysis and the pentose phosphate pathway is linked through two enzymes of the non-oxidative branch of the pentose phosphate pathway, transketolase (Tkl1p and Tkl2p) and transaldolase (Tal1p). The ability of these enzymes to convert one type of sugar into another allows them to convert the byproduct of one pathway into the substrate of another pathway in order to meet the metabolic needs of the cell. For example, if the cell needs ribose 5-phosphate, glyceraldehyde 3-phosphate and fructose 6-phosphate will be converted to ribose 5-phosphate. If the cell needs NADPH or ATP more than ribose 5-phosphate, ribose 5-phosphate will be converted to glyceraldehyde 3-phosphate and fructose 6-phosphate for use by the oxidative branch of the pentose phosphate pathway or glycolysis, respectively.

Steps of the pathway:
- ribulose-5-phosphate is converted to D-ribose 5-phosphate (catalysed by RKI1)
- ribulose-5-phosphate is converted to xylulose-5-phosphate (catalysed by RPE1)
- [xylulose degradation] leads to xylulose-5-phosphate
- (xylulose-5-phosphate, D-ribose 5-phosphate) is converted to (sedoheptulose-7-phosphate, glyceraldehyde-3-phosphate) (catalysed by (TKL2, TKL1))
- (sedoheptulose-7-phosphate, glyceraldehyde-3-phosphate) is converted to (fructose-6-phosphate, erythrose-4-phosphate) (catalysed by TAL1)
- erythrose-4-phosphate + D-xylulose 5-phosphate is converted to glyceraldehyde-3-phosphate + β-D-fructofuranose 6-phosphate (catalysed by TKL1)

Gene products (5): RKI1, TKL2, TKL1, TAL1, RPE1

Small molecules: fructose-6-phosphate (Chemspider 26330295), D-xylulose 5-phosphate (ChEBI 57737), glyceraldehyde-3-phosphate (CAS 591-57-1), ribulose-5-phosphate (CAS 4151-19-3), sedoheptulose-7-phosphate (CAS 2646-35-7), xylulose-5-phosphate (ChEBI 57737), β-D-fructofuranose 6-phosphate (ChEBI 57634), D-ribose 5-phosphate (ChEBI 78346), erythrose-4-phosphate (CHEBI:48153)

Linked pathways: xylulose degradation
References:
- Maaheimo H et al. (2001) Central carbon metabolism of Saccharomyces cerevisiae explored by biosynthetic fractional (13)C labeling of common amino acids. Eur J Biochem. PMID 11298766
- pentose phosphate pathway (non-oxidative branch) YeastGenome. URL https://pathway.yeastgenome.org/YEAST/NEW-IMAGE?type=PATHWAY&object=NONOXIPENT-PWY
- Blank LM et al. (2005) Large-scale 13C-flux analysis reveals mechanistic principles of metabolic network robustness to null mutations in yeast. Genome Biol. PMID 15960801